Organism: Physcomitrium patens (Spreading-leaved earth moss) (Physcomitrella patens)

Sub-pathway: L-methionine from S-methyl-5-thio-alpha-D-ribose 1-phosphate
Step 2 of 6: Probable bifunctional methylthioribulose-1-phosphate dehydratase/enolase-phosphatase E1, gene PHYPADRAFT_111231, UniProt A9RBS1, EC 4.2.1.109, 3.1.3.77
  5-(methylsulfanyl)-D-ribulose 1-phosphate = 5-methylsulfanyl-2,3-dioxopentyl phosphate + H2O [RHEA:15549]
  5-methylsulfanyl-2,3-dioxopentyl phosphate + H2O = 1,2-dihydroxy-5-(methylsulfanyl)pent-1-en-3-one + phosphate [RHEA:21700]
  Cofactors: Zn(2+), Mg(2+)
  Evidence for the pathway: by sequence model
Step 3 of 6: Probable bifunctional methylthioribulose-1-phosphate dehydratase/enolase-phosphatase E1, gene PHYPADRAFT_111231, UniProt A9RBS1, EC 4.2.1.109, 3.1.3.77
  5-(methylsulfanyl)-D-ribulose 1-phosphate = 5-methylsulfanyl-2,3-dioxopentyl phosphate + H2O [RHEA:15549]
  5-methylsulfanyl-2,3-dioxopentyl phosphate + H2O = 1,2-dihydroxy-5-(methylsulfanyl)pent-1-en-3-one + phosphate [RHEA:21700]
  Cofactors: Zn(2+), Mg(2+)
  Evidence for the pathway: by sequence model
Step 4 of 6: Probable bifunctional methylthioribulose-1-phosphate dehydratase/enolase-phosphatase E1, gene PHYPADRAFT_111231, UniProt A9RBS1, EC 4.2.1.109, 3.1.3.77
  5-(methylsulfanyl)-D-ribulose 1-phosphate = 5-methylsulfanyl-2,3-dioxopentyl phosphate + H2O [RHEA:15549]
  5-methylsulfanyl-2,3-dioxopentyl phosphate + H2O = 1,2-dihydroxy-5-(methylsulfanyl)pent-1-en-3-one + phosphate [RHEA:21700]
  Cofactors: Zn(2+), Mg(2+)
  Evidence for the pathway: by sequence model
Step 5 of 6: Acireductone dioxygenase 1, gene PHYPADRAFT_128349, UniProt A9SDW6, EC 1.13.11.54, 1.13.11.53
  1,2-dihydroxy-5-(methylsulfanyl)pent-1-en-3-one + O2 = 4-methylsulfanyl-2-oxobutanoate + formate + 2 H(+) [RHEA:24504]
  1,2-dihydroxy-5-(methylsulfanyl)pent-1-en-3-one + O2 = 3-(methylsulfanyl)propanoate + CO + formate + 2 H(+) [RHEA:14161]
  Cofactors: Fe(2+), Ni(2+)
  Location: Cytoplasm. Nucleus
  Evidence for the pathway: by sequence model
Step 5 of 6: Acireductone dioxygenase 2, gene PHYPADRAFT_134384, UniProt A9SS00, EC 1.13.11.54, 1.13.11.53
  1,2-dihydroxy-5-(methylsulfanyl)pent-1-en-3-one + O2 = 4-methylsulfanyl-2-oxobutanoate + formate + 2 H(+) [RHEA:24504]
  1,2-dihydroxy-5-(methylsulfanyl)pent-1-en-3-one + O2 = 3-(methylsulfanyl)propanoate + CO + formate + 2 H(+) [RHEA:14161]
  Cofactors: Fe(2+), Ni(2+)
  Location: Cytoplasm. Nucleus
  Function: Catalyzes 2 different reactions between oxygen and the acireductone 1,2-dihydroxy-3-keto-5-methylthiopentene (DHK-MTPene) depending upon the metal bound in the active site. Fe-containing acireductone dioxygenase (Fe-ARD) produces formate and 2-keto-4-methylthiobutyrate (KMTB), the alpha-ketoacid precursor of methionine in the methionine recycle pathway. Ni-containing acireductone dioxygenase (Ni-ARD) produces methylthiopropionate, carbon monoxide and formate, and does not lie on the methionine recycle pathway.
  Evidence for the pathway: by sequence model
Step 5 of 6: Acireductone dioxygenase 3, gene PHYPADRAFT_164159, UniProt A9SCJ6, EC 1.13.11.54, 1.13.11.53
  1,2-dihydroxy-5-(methylsulfanyl)pent-1-en-3-one + O2 = 4-methylsulfanyl-2-oxobutanoate + formate + 2 H(+) [RHEA:24504]
  1,2-dihydroxy-5-(methylsulfanyl)pent-1-en-3-one + O2 = 3-(methylsulfanyl)propanoate + CO + formate + 2 H(+) [RHEA:14161]
  Cofactors: Fe(2+), Ni(2+)
  Location: Cytoplasm. Nucleus
  Evidence for the pathway: by sequence model

Pathway: L-methionine biosynthesis via salvage pathway (amino-acid biosynthesis) in Physcomitrium patens (Spreading-leaved earth moss) (Physcomitrella patens).
